# Ikbkg (inhibitor of kappaB kinase gamma)

Organism: Mus musculus
Source: PhosphoSitePlus regulatory sites

Modified sites with a known effect (10):
- S85 phosphorylation: ELLHFQVsQREEKEF | domain NEMO | function: activity, induced | process: signaling pathway regulation | note: IKK activation, leading to TAK1 activation | PMID 20932476
- K270 sumoylation: AEEALVAkQELIDKL | domain CC2-LZ | function: molecular association, regulation; intracellular localization; phosphorylation | process: transcription, induced; signaling pathway regulation | protein binding: CYLD (disrupted) | note: induces p65 phosphorylation, induces IKK/NF-KB signaling; induces phosphorylation of IKB-alpha, NF-kB p65, nuclear translocation of p65, thus inducing NF-kB signaling | PMID 23825957; 26596471
- K278 ubiquitylation: QELIDKLkEEAEQHK | domain CC2-LZ | function: activity, induced | note: induces NFKB activity | PMID 30404796
- K302 sumoylation: KAQADIYkADFQAER | domain CC2-LZ | function: phosphorylation | process: signaling pathway regulation | note: induces p65 phosphorylation, induces IKK/NF-KB signaling | PMID 26596471
- K314 ubiquitylation: AERHAREkLVEKKEY | domain CC2-LZ | function: activity, induced | note: induces NFKB activity | PMID 30404796
- K318 ubiquitylation: AREKLVEkKEYLQEQ | domain CC2-LZ | function: activity, induced | note: induces NFKB activity | PMID 30404796
- K319 ubiquitylation: REKLVEKkEYLQEQL | domain CC2-LZ | function: activity, induced | note: induces NFKB activity | PMID 30404796
- S369 phosphorylation: LPAPAHHsFHLALSN | function: activity, inhibited | process: transcription, induced; transcription, altered | PMID 11971901; 36309088
- S375 phosphorylation: HSFHLALsNQRRSPP | function: activity, inhibited | process: transcription, altered | note: NFKB reporter assays | PMID 11971901
- K392 ubiquitylation: PPDFCCPkCQYQAPD | domain zf_C2H2_10 | function: activity, induced | note: induces NFKB activity | PMID 30404796

Protein type: Adaptor/scaffold; Protein kinase, regulatory subunit
UniProt: O88522
